Peptidyl-tRNAs (cpd27845) in ModelSEED biochemistry

Synonyms: a peptidyl-[tRNA]

MetaCyc Peptidyl-tRNAs

Consumed in:
- AminoAcyl-tRNAs + Peptidyl-tRNAs <=> Peptidyl-AminoAcyl-tRNAs + tRNA-Holder (rxn20518, EC 2.3.2.12)
- Peptidyl-tRNAs + Charged-tRNAs <=> Peptidyl-AminoAcyl-tRNAs + tRNAs (rxn46245, EC 2.3.2.12)